CUEDC2 (Homo sapiens): relations recorded in Comparative Toxicogenomics Database
Gene-to-gene relations here were derived automatically, often by joining two papers through a shared chemical. They need not mean that one gene acts on the other.

CUEDC2 has its state changed by AQP7 [PMID 11972053, 32406909]; AQP9 [PMID 11972053, 19341753, 32406909]; AS3MT [PMID 28537708, 32406909]; CTSL [PMID 23968587, 32406909]; GSTO1 [PMID 16930657, 32406909]; PNP [PMID 12928150, 19248796, 32406909]; SLCO1B1 [PMID 16479312, 32406909].
CUEDC2 is affected by Selenium [PMID 19244175]; Vitamin E [PMID 19244175]; arsenite(3-) [PMID 32406909]; benzo[a]pyrene diol epoxide I [PMID 19150397]; caffeine [PMID 35688186]; cisplatin [PMID 27392435]; cobalt dichloride [PMID 19376846]; copper(II) sulfate [PMID 19549813]; hydralazine [PMID 17183730]; paracetamol [PMID 29067470, 33387578]; quercetin [PMID 21632981]; tunicamycin [PMID 22378314]; urethane [PMID 28818685]; valproic acid [PMID 17183730, 25064622, 25979313].
CUEDC2 is in a complex with G3BP1.